A compound

Properties:
Formula: C19H28O3
Exact mass: 304.2038
Mol weight: 304.42

The compound described above: 4beta,5-Epoxy-17beta-hydroxy-5beta-androstan-3-one
KEGG compound C15286
Also called: 4beta,5beta-Epoxytestosterone

Cross-references:
PubChem: 17396283
NIKKAJI: J690.753I
